Organism: Neisseria gonorrhoeae (strain ATCC 700825 / FA 1090)

Sub-pathway: GMP from XMP (L-Gln route)
Step 1 of 1: GMP synthase [glutamine-hydrolyzing], gene guaA (NGO_2164), UniProt Q5F4X9, EC 6.3.5.2
  XMP + L-glutamine + ATP + H2O = GMP + L-glutamate + AMP + diphosphate + 2 H(+) [RHEA:11680]
  Evidence for the pathway: by sequence model

Pathway: GMP biosynthesis (purine metabolism) in Neisseria gonorrhoeae (strain ATCC 700825 / FA 1090).
